Curated chemical-gene interactions, Comparative Toxicogenomics Database
Organism: organism not stated

Interactions in context:
- [[LPO protein co-treated with Hydrogen Peroxide] results in increased metabolism of Estrogens] which results in increased chemical synthesis of the compound metabolite (PMID 23762435)

Compound: quinone methide (MeSH C068040)
